FRUCTOSE AND MANNOSE METABOLISM in Cricetulus griseus
Subsystem of iCHOv1, a genome-scale metabolic model of Cricetulus griseus. It holds 27 reactions and 26 genes.

1. Fucokinase, EC 2.7.1.52
   ATP + L-Fucose → ADP + L-Fucose 1-phosphate + H+  (cytosol)
   Genes: Fcsk

2. Fucose-1-phosphate guanylyltransferase, EC 2.7.7.30
   L-Fucose 1-phosphate + GTP + H+ ⇌ GDP-L-fucose + Diphosphate  (cytosol)
   Genes: Fpgt

3. Hexokinase (D-mannose:ATP), EC 2.7.1.1, 2.7.1.7
   ATP + D-Mannose → ADP + H+ + D-Mannose 6-phosphate  (cytosol)
   Genes: Gck or Hk1 or Hkdc1 or Hk2 or Hk3

4. Mannose-6-phosphate isomerase, EC 5.3.1.8
   D-Mannose 6-phosphate ⇌ D-Fructose 6-phosphate  (cytosol)
   Genes: Mpi

5. 6 phosphofructo 2 kinase, EC 2.7.1.105
   ATP + D-Fructose 6-phosphate → ADP + D Fructose 2 6 bisphosphate + H+  (cytosol)
   Genes: Pfkfb1 or Pfkfb3 or Pfkfb4 or Pfkfb2

6. Fructose 2 6 bisphosphate 2 phosphatase, EC 3.1.3.46
   D Fructose 2 6 bisphosphate + H2O → D-Fructose 6-phosphate + Phosphate  (cytosol)
   Genes: Pfkfb1 or Pfkfb3 or Pfkfb4 or Pfkfb2

7. UTP:D-fructose-6-phosphate 1-phosphotransferase EC:2.7.1.11
   D-Fructose 6-phosphate + UTP → D-Fructose 1,6-bisphosphate + H+ + UDP  (cytosol)

8. Phosphomannomutase, EC 5.4.2.8
   D-Mannose 1-phosphate ⇌ D-Mannose 6-phosphate  (cytosol)
   Genes: Pmm2

9. Mannose-1-phosphate guanylyltransferase (GDP), EC 2.7.7.22
   GDP + H+ + D-Mannose 1-phosphate → GDP-D-mannose + Phosphate  (cytosol)
   Genes: Gmppa or Gmppb

10. GDP-D-mannose dehydratase, EC 4.2.1.47
   GDP-D-mannose → GDP-4-dehydro-6-deoxy-D-mannose + H2O  (cytosol)
   Genes: Gmds

11. GDP-L-fucose synthase, EC 1.1.1.271
   GDP-4-dehydro-6-deoxy-D-mannose + H+ + NADPH → GDP-L-fucose + NADP+  (cytosol)
   Genes: Gfus

12. RE0864
   1-deoxy-1-(N6-lysino)-D-fructose + ATP → Fructoselysine 3-phosphate + ADP + H+  (cytosol)

13. RE0875
   Fructoseglycine + ATP → Fructoseglycine ketone 3-phosphate + ADP + H+  (cytosol)

14. RE1508
   ATP + D-Mannose 1-phosphate → D-Mannose 1,6-bisphosphate + ADP + H+  (cytosol)

15. Glycolysis / Glyconeogenesis EC:2.7.1.1
   ITP + D-Mannose → H+ + IDP + D-Mannose 6-phosphate  (cytosol)

16. Glycolysis / Glyconeogenesis EC:2.7.1.1
   DATP + D-Mannose → DADP + H+ + D-Mannose 6-phosphate  (cytosol)

17. Mannose 1 phosphate guanylyltransferase, EC 2.7.7.13
   GTP + H+ + D-Mannose 1-phosphate → GDP-D-mannose + Diphosphate  (cytosol)
   Genes: Gmppb or (Gmppb and Gmppa)

18. D Fructose 1 phosphate D glyceraldehyde 3 phosphate lyase, EC 4.1.2.13
   D-Fructose 1-phosphate ⇌ Dihydroxyacetone phosphate + D-Glyceraldehyde  (cytosol)
   Genes: Aldoa or LOC103159994 or Aldob or Aldoc

19. Triokinase, EC 2.7.1.28
   ATP + D-Glyceraldehyde → ADP + Glyceraldehyde 3-phosphate + H+  (cytosol)
   Genes: Tkfc

20. Hexokinase (D-fructose:ATP), EC 2.7.1.1, 2.7.1.4
   ATP + D-Fructose → ADP + D-Fructose 6-phosphate + H+  (cytosol)
   Genes: Gck or Hk1 or Hk2 or Hk3 or Hkdc1

21. Ketohexokinase, EC 2.7.1.3
   ATP + D-Fructose → ADP + D-Fructose 1-phosphate + H+  (cytosol)
   Genes: Khk

22. Aldehyde Reductase, EC 1.1.1.21
   NAD+ + D-Sorbitol ⇌ D-Glucose + H+ + NADH  (cytosol)

23. D sorbitol reductase, EC 1.1.1.72, 1.1.1.19, 1.1.1.21, 1.1.1.2
   D-Glucose + H+ + NADPH → NADP+ + D-Sorbitol  (cytosol)
   Genes: Akr1a1 or Akr1b1

24. RE2782
   ATP + D-Sorbitol → Sorbitol 3-phosphate + ADP + H+  (cytosol)

25. D sorbitol dehydrogenase  D fructose producing, EC 1.1.1.14, 1.1.1.15
   NAD+ + D-Sorbitol → D-Fructose + H+ + NADH  (cytosol)
   Genes: Sord

26. Glycolysis / Glyconeogenesis EC:2.7.1.1
   D-Fructose + ITP → D-Fructose 6-phosphate + H+ + IDP  (cytosol)

27. Glycolysis / Glyconeogenesis EC:2.7.1.1
   DATP + D-Fructose → DADP + D-Fructose 6-phosphate + H+  (cytosol)